CL097 compound
Homo sapiens, Comparative Toxicogenomics Database, MeSH C547051

CL097 compound results in increased secretion of protein:
- CXCL10, CXCL9, IL10, IL1B, IL6 (PMID 27385120)

CL097 compound results in increased expression of protein:
- CD80, CD86 (PMID 27385120)

CL097 compound results in increased expression of mRNA:
- TNF (PMID 27385120)

Interactions in context:
- CL097 compound binds to and results in increased activity of TLR7 protein (PMID 27385120)
- CL097 compound binds to and results in increased activity of TLR8 protein (PMID 27385120)

Effects on cell and tissue processes:
- CL097 compound results in increased positive regulation of interferon-alpha production, in Dendritic Cells (PMID 27385120)
- CL097 compound results in increased positive regulation of interferon-beta production, in Dendritic Cells (PMID 27385120)
- [CL097 compound results in increased activity of TLR7 protein] which results in increased positive regulation of NF-kappaB transcription factor activity, in HEK293 Cells (PMID 27385120)
- [CL097 compound results in increased activity of TLR8 protein] which results in increased positive regulation of NF-kappaB transcription factor activity, in HEK293 Cells (PMID 27385120)
